malR regulon
Bacillus subtilis 168, CoryneRegNet 7

Regulator gene: BSU_08190, transcriptional activator of the Mal operon

Targets (1):
- maeN (BSU_31580), Na+/malate symporter: site GACCCCCTTAATTTAATTGTTTATTAGTTTTTTAACTTAAAAAAATATGAAGTG, experimental (DBTBS), PMID 12949159
